Organism: Homo sapiens
Source: UniProt family, family

Members (4):
1. CNIH1, CNIH2, CNIH3, CNIH4

Category: Cornichon